Organism: Arabidopsis thaliana

Components:
- PAD4 (Lipase-like PAD4, UniProt Q9S745)
- EDS1B (Protein EDS1B, UniProt Q9SU71)

Evidence: biological system reconstruction evidence based on paralogy evidence used in manual assertion (ECO:0005546)
References: PMID 24331460, PMID 21434927

Complex: EDS1-PAD4 complex, variant EDS1B
Complex Portal accession: CPX-1618

Functions in basal disease resistance and resistance (R) gene-mediated effector triggered immunity (ETI), regulates accumulation of the hormone salicylic acid (SA) which is a necessary component of systemic immunity. Part of a family of systemic immunity complexes: EDS1-PAD4 complexes (this complex & CPX-1324) alone are sufficient for basal resistance, partly mediated via SA. EDS1-SAG101 complexes (CPX-1321 & CPX-1617) contribute to basal and TIR-NB-LRR-type R gene-triggered resistance in the absence of PAD4. Loss of SAG101 can be compensated for by the presence of PAD4 in both resistance responses. EDS1-PAD4-SAG101 complexes (CPX-1325 & CPX-1619) are required for resistance signalling against turnip crinkle virus.

Properties: Two isoforms of EDS1 (Q9SU71 and Q9SU72) interact with PAD4 and function redundantly in pathogen defense. EDS1 Glu466 is crucial for the EDS1-PAD4 interaction. May form heterodimers or heterotrimers with a EDS1-PAD4 ratio of 2:1. Although the alpha/beta hydrolase topology of all proteins is evolutionary conserved this complex appears to be catalytically inactive.

Gene Ontology: plant-type hypersensitive response (GO:0009626); systemic acquired resistance, salicylic acid mediated signaling pathway (GO:0009862); nucleus (GO:0005634); cytosol (GO:0005829); EDS1 disease-resistance complex (GO:0106093)